D-alanine--D-alanyl carrier protein ligase (gene DLTA, UniProt Q1JLB7, HMDBP13872); also called DCL, D-alanine--poly(phosphoribitol) ligase subunit 1, D-alanine-activating enzyme, DAE

Organism: Streptococcus pyogenes MGAS9429
EC: 6.2.1.54
Specific function: Catalyzes the first step in the D-alanylation of lipoteichoic acid (LTA), the activation of D-alanine and its transfer onto the D-alanyl carrier protein (Dcp) DltC. In an ATP-dependent two-step reaction, forms a high energy D-alanyl-AMP intermediate, followed by transfer of the D-alanyl residue as a thiol ester to the phosphopantheinyl prosthetic group of the Dcp. D-alanylation of LTA plays an important role in modulating the properties of the cell wall in Gram-positive bacteria, influencing the net charge of the cell wall.
Domains: AMP-binding (PF00501), DUF4009 (PF13193)

Pathways:
Cationic antimicrobial peptide (CAMP) resistance (map01503); D-Amino acid metabolism (map00470); lipoteichoic acid biosynthesis; Two-component system (map02020)

Associated metabolites:
Lipoteichoic acid

Gene Ontology:
Biological process: lipoteichoic acid biosynthetic process
Cellular component: cytoplasm
Molecular function: ATP binding; D-alanine [D-alanyl carrier protein] ligase activity

References:
PMID 16636287